Kinetic measurements of one enzymatic reaction
Mus musculus: enzyme, Slc16a1 (P53986). Source: The kinetics, substrate and inhibitor specificity of the lactate transporter of Ehrlich-Lettre tumour cells studied with the intracellular pH indicator BCECF (PMID 7818477).
  forward direction; tissue Ehrlich ascites tumor cell; pH 7.4, 25 °C; Km(Oxamate) 0.0492 ± 0.005 M, Vmax 0.0001983 ± 1.533e-05 M s^-1, rate const. 0.0002333 ± 5e-05 s^-1
Rattus norvegicus: enzyme, Slc16a1 (P53987). Source: The kinetics, substrate, and inhibitor specificity of the monocarboxylate (lactate) transporter of rat liver cells determined using the fluorescent intracellular pH indicator, 2',7'-bis(carboxyethyl)-5(6)-carboxyfluorescein (PMID 8557697).
  forward direction; tissue hepatocyte; rate law Michaelis-Menten; pH 7.4, 25 °C; Vmax 0.0001633 ± 3.167e-05 M s^-1, Km(Oxamate) 0.0338 ± 0.0067 M

Reaction: Oxamate <-> Oxamate (SABIO-RK)